Measured equilibrium constants and enthalpies of enzyme-catalysed reactions
prephenate(aq) + NAD(aq) = 4-hydroxyphenylpyruvate(aq) + NADH(aq) + carbon dioxide(aq)
  Kishore N.; Holden M.J.; Tewari Y.B.; Goldberg R.N.;  J. Chem. Thermodyn.; 31 211 (1999). Method: calorimetry. Buffer: phosphate.
  - ΔH -79.0 kJ/mol, T 298.15 K, pH 6.98

Thermodynamics of the reactions of prephenate dehydrogenase (EC 1.3.1.12), NIST TECRDB.